# DNA-directed RNA polymerase holoenzyme complex, Sigma54 variant
Organism: Escherichia coli K-12
Complex Portal accession: CPX-4884
Also called: DNA-directed RNA polymerase holoenzyme complex, SigmaN
Assembly: Heterohexamer

Catalyzes the transcription of RNA from an DNA template by acting as a nucleotidyl transferase that polymerizes ribonucleotides at the 3-prime end of an RNA transcript. Five subunits, rpoA/alpha, rpoB/beta, rpoC/beta-prime and rpoZ/omega form the catalytic core. To initiate promoter specific DNA transcription, the core enzyme has to bind a sigma factor, which helps to direct the polymerase to specific promoters. rpoN acts as a master switch to turn on genes involved in nitrogen assimilation, motility, host colonization, and biofilm formation. rpoN promoters additionally encode an insulator sequence to dampen unwanted translation, preventing accidental expression of rpoN-controlled genes arising from transcriptional read-through. This is due to the presence of loosely defined, short CT-rich motifs of 3-5 bp (CTmers), where the strength of silencing was dependent on the number and the position of the CTmers.

Properties: The RNAP holoenzyme structure resembles a crab claw with two pincers that generating a cleft for template DNA entry into the enzyme active site, located at the bottom of the cleft. The rpoC subunit forms one pincer, the clamp, and the rpoB subunit forms the other pincer. The clamp changes its position by moving between open and closed states. The formation of the rpoA dimer is the first step in RNAP biogenesis and it acts as a scaffold for assembling the two largest subunits rpoB and rpoC. One of the rpoA subunits binds only to the rpoB subunit while the second rpoA subunit largely contacts the rpoC subunit but also makes minor contacts with the rpoB subunit. The rpoZ subunit is the last component to assemble into the core complex and and binds mainly to the rpoC subunit. The active site is formed by two double-psi beta-barrel domains, one from each of the rpoB and rpoC subunits.

Gene Ontology: DNA-templated transcription, initiation (GO:0006352); regulation of DNA-templated transcription, initiation (GO:2000142); cytosolic DNA-directed RNA polymerase complex (GO:0000345); DNA binding (GO:0003677); DNA-directed 5'-3' RNA polymerase activity (GO:0003899); cell motility (GO:0048870); submerged biofilm formation (GO:0090605); nitrate assimilation (GO:0042128)

Components:
- magnesium(2+) (CHEBI:18420), 1 copy
- zinc(2+) (CHEBI:29105), 2 copies
- rpoA (DNA-directed RNA polymerase subunit alpha, UniProt P0A7Z4), 2 copies
- rpoZ (DNA-directed RNA polymerase subunit omega, UniProt P0A800), 1 copy
- rpoC (DNA-directed RNA polymerase subunit beta', UniProt P0A8T7), 1 copy
- rpoB (DNA-directed RNA polymerase subunit beta, UniProt P0A8V2), 1 copy
- rpoN (RNA polymerase sigma-54 factor, UniProt P24255), 1 copy

EC: 2.7.7.6
Rhea reactions: RHEA:21248
PDB structures: 3lu0
Evidence: biological system reconstruction evidence based on paralogy evidence used in manual assertion (ECO:0005546)
References: PMID 30109846, PMID 29045849, PMID 21806785